Organism: Aeromonas hydrophila subsp. hydrophila (strain ATCC 7966 / DSM 30187 / BCRC 13018 / CCUG 14551 / JCM 1027 / KCTC 2358 / NCIMB 9240 / NCTC 8049)

Member: 2-succinyl-5-enolpyruvyl-6-hydroxy-3-cyclohexene-1-carboxylate synthase, gene menD (AHA_0531), UniProt A0KFN8, EC 2.2.1.9
  isochorismate + 2-oxoglutarate + H(+) = 5-enolpyruvoyl-6-hydroxy-2-succinyl-cyclohex-3-ene-1-carboxylate + CO2 [RHEA:25593]
  Cofactors: Mg(2+), Mn(2+), thiamine diphosphate
  Evidence for the pathway: by sequence model

Pathway: menaquinone biosynthesis (quinol/quinone metabolism) in Aeromonas hydrophila subsp. hydrophila (strain ATCC 7966 / DSM 30187 / BCRC 13018 / CCUG 14551 / JCM 1027 / KCTC 2358 / NCIMB 9240 / NCTC 8049).
